OR1E2 (olfactory receptor, family 1, subfamily E, member 2)
Signalling relations curated in SPIKE. Organism: Homo sapiens.

Member of: Olfactory receptors-F1 (family)